iSSON_1240: Glutamate Metabolism
Organism: Shigella sonnei Ss046
6 reactions and 10 genes.

1. Glutaminase (GLUNpp), EC 6.3.5.2, 4.3.3.6, 6.3.5.5, 1.4.7.1, 6.3.5.4, 3.5.1.2, 6.3.4.2, 1.4.1.13, 3.5.1.38
   L-Glutamine + H2O => L-Glutamate + Ammonium  (periplasm)
   Genes: ansB [SSON_3239]

2. Glutamine synthetase (GLNS), EC 6.3.1.2
   ATP + L-Glutamate + Ammonium => ADP + L-Glutamine + H+ + Phosphate  (cytosol)
   Genes: glnA [SSON_4042] or SSON_1843

3. Glutaminase (GLUN), EC 6.3.5.2, 4.3.3.6, 6.3.5.5, 1.4.7.1, 6.3.5.4, 3.5.1.2, 6.3.4.2, 1.4.1.13, 3.5.1.38
   L-Glutamine + H2O => L-Glutamate + Ammonium  (cytosol)
   Genes: pabB [SSON_1348] or ybaS [SSON_0474] or yneH [SSON_1604]

4. Glutamate Decarboxylase (GLUDC), EC 4.1.1.15
   L-Glutamate + H+ => 4-Aminobutanoate + CO2  (cytosol)
   Genes: gadB [SSON_1631]

5. Glutamate dehydrogenase (NADP) (GLUDy), EC 1.4.1.13, 1.4.1.3, 1.4.1.4
   L-Glutamate + H2O + Nicotinamide adenine dinucleotide phosphate <=> 2-Oxoglutarate + H+ + Nicotinamide adenine dinucleotide phosphate - reduced + Ammonium  (cytosol)
   Genes: gdhA [SSON_1395]

6. Glutamate synthase (NADPH) (GLUSy), EC 1.4.1.13
   2-Oxoglutarate + L-Glutamine + H+ + Nicotinamide adenine dinucleotide phosphate - reduced => 2 L-Glutamate + Nicotinamide adenine dinucleotide phosphate  (cytosol)
   Genes: gltB [SSON_3360] and gltD [SSON_3361]

Genes: glnA, SSON_1843, gadB, gdhA, pabB, ybaS, yneH, ansB, gltB, gltD